Caption: Metabolic fate of 2-chlorotoluene with an in vitro-constituted pathway comprising TecA tetrachlorobenzene dioxygenase and TecB chlorobenzene dihydrodiol dehydrogenase (expressed by E. coli DH5α) (pSTE44) (), chlorocatechol 1,2-dioxygenase (CC12O) (both TfdCI chlorocatechol dioxygenase, derived from Wautersia eutropha JMP222 [pBBR1 M-I] [], and chlorocatechol dioxygenase, derived from Ralstonia sp. strain PS12 [], were used), and chloromuconate cycloisomerase (CMCI) (both TfdDI chloromuconate cycloisomerase, derived from Wautersia eutropha JMP222 [pBBR1 M-I] [], and chloromuconate cycloisomerase, derived from Ralstonia sp. strain PS12 [], were used). Chemical shifts of protons from the 1H-NMR analyses are given. The relative amounts of 2-chlorobenzylalcohol and chloromethylcatechols formed by E. coli DH5α (pSTE44) () are given in parentheses. The relative amounts of lactones formed were calculated on the basis of their abundance after transformation by chlorocatechol dioxygenase and chloromuconate cycloisomerase, taking into account 2-chlorobenzylalcohol formation.
Paper: Chloromethylmuconolactones as Critical Metabolites in the Degradation of Chloromethylcatechols: Recalcitrance of 2-Chlorotoluene. Katrin Pollmann, et al. J Bacteriol. 2005 Apr;187(7):2332-2340. PMC1065237, F4
Pathway figure: Metabolic fate of 2-chlorotoluene with an in vitro-constituted pathway comprising TecA tetrachlorobenzene dioxygenase and TecB chlorobenzene dihydrodiol dehydrogenase (expressed by E
